Propoxur
Aphididae, Comparative Toxicogenomics Database, MeSH D001074

Interactions in context:
- ACHE protein affects the susceptibility to Propoxur (PMID 10333576)
